TRNA modification in Burkholderia pseudomallei (strain 1106a)

Class: tRNA modification

Member: tRNA-cytidine(32) 2-sulfurtransferase, gene ttcA (BURPS1106A_0340), UniProt A3NQK2, EC 2.8.1.-
  cytidine(32) in tRNA + S-sulfanyl-L-cysteinyl-[cysteine desulfurase] + AH2 + ATP => 2-thiocytidine(32) in tRNA + L-cysteinyl-[cysteine desulfurase] + A + AMP + diphosphate + H(+) [RHEA:57048]
  Cofactors: Mg(2+), [4Fe-4S] cluster
  Location: Cytoplasm
  Function: Catalyzes the ATP-dependent 2-thiolation of cytidine in position 32 of tRNA, to form 2-thiocytidine (s(2)C32). The sulfur atoms are provided by the cysteine/cysteine desulfurase (IscS) system.
  Evidence for the pathway: by sequence model
